Automatic matches of the figure's words to Homo sapiens gene names (unchecked): JAK2, JAK1, STAT3, STAT2, STAT1
Automatic matches of the figure's words to Mus musculus gene names (unchecked): Jak2, Jak1, Stat3, Stat2, Stat1

Caption: Schematic illustration of the underlying mechanism of L61H46’s anticancer activity.Abbreviations: IFN, interferon; IL, interleukin.
Paper: L61H46 shows potent efficacy against human pancreatic cancer through inhibiting STAT3 pathway. Encheng Bai, et al. Cancer Manag Res. 2018;10:565-581. PMC5868586, F7
Pathway figure: Schematic illustration of the underlying mechanism of L61H46’s anticancer activity.Abbreviations: IFN, interferon; IL, interleukin
